Organism: Rattus norvegicus

Ligands in cell-cell communication lists:
1. Angptl4 (Angiopoietin-related protein 4): listed by ConnectomeDB2025; inferred from the human pair; PMID 38147550
2. Apod (Apolipoprotein D): listed by ConnectomeDB2025; PMID 11344130
3. Lep (Leptin): listed by ConnectomeDB2025; inferred from the human pair; PMID 37002197, 9463481

Receptor: Lepr
Protein name: Leptin receptor